Category: Ciliary body epithelial cells of the eye
Organism: Homo sapiens
Source: UniProt tissue, tissue

Members (2):
1. PGLYRP3, PGLYRP4